Dermatomyositis
Organism: Homo sapiens
Source: DisGeNet, disease

Members (6):
C2, C9, HLA-B, IL1A, IL1B, TNF